1-hexadecanoyl-sn-glycero-3-phospho-(1'-sn-glycerol) + dodecanoyl-CoA = 1-hexadecanoyl-2-dodecanoyl-sn-glycero-3-phospho-(1'-sn-glycerol) + CoA
Rhea reaction RHEA:40107

Left side:
- 1-hexadecanoyl-sn-glycero-3-phospho-(1'-sn-glycerol) [1-hexadecanoyl-sn-glycero-3-phospho-(1'-sn-glycerol)(1−)]: CHEBI:75158; formula C22H44O9P, charge -1; SMILES CCCCCCCCCCCCCCCC(=O)OC[C@@H](O)COP(=O)([O-])OC[C@@H](O)CO
- dodecanoyl-CoA [lauroyl-CoA(4−)]: CHEBI:57375; formula C33H54N7O17P3S, charge -4; SMILES CCCCCCCCCCCC(=O)SCCNC(=O)CCNC(=O)[C@H](O)C(C)(C)COP(=O)([O-])OP(=O)([O-])OC[C@H]1O[C@@H](n2cnc3c(N)ncnc32)[C@H](O)[C@@H]1OP(=O)([O-])[O-]
Right side:
- 1-hexadecanoyl-2-dodecanoyl-sn-glycero-3-phospho-(1'-sn-glycerol) [1-palmitoyl-2-lauroyl-sn-glycero-3-phospho-(1'-sn-glycerol)(1−)]: CHEBI:77001; formula C34H66O10P, charge -1; SMILES CCCCCCCCCCCCCCCC(=O)OC[C@H](COP(=O)([O-])OC[C@@H](O)CO)OC(=O)CCCCCCCCCCC
- CoA [coenzyme A(4−)]: CHEBI:57287; formula C21H32N7O16P3S, charge -4; SMILES CC(C)(COP(=O)([O-])OP(=O)([O-])OC[C@H]1O[C@@H](n2cnc3c(N)ncnc32)[C@H](O)[C@@H]1OP(=O)([O-])[O-])[C@@H](O)C(=O)NCCC(=O)NCCS
Reaction SMILES (left to right): CCCCCCCCCCCCCCCC(=O)OC[C@@H](O)COP(=O)([O-])OC[C@@H](O)CO.CCCCCCCCCCCC(=O)SCCNC(=O)CCNC(=O)[C@H](O)C(C)(C)COP(=O)([O-])OP(=O)([O-])OC[C@H]1O[C@@H](N2C=NC3=C2N=CN=C3N)[C@H](O)[C@@H]1OP(=O)([O-])[O-]>>CCCCCCCCCCCCCCCC(=O)OC[C@H](COP(=O)([O-])OC[C@@H](O)CO)OC(=O)CCCCCCCCCCC.CC(C)(COP(=O)([O-])OP(=O)([O-])OC[C@H]1O[C@@H](N2C=NC3=C2N=CN=C3N)[C@H](O)[C@@H]1OP(=O)([O-])[O-])[C@@H](O)C(=O)NCCC(=O)NCCS
Status: approved, chemically balanced.
Specific form of: 1-acyl-sn-glycero-3-phospho-(1'-sn-glycerol) + an acyl-CoA = a 1,2-diacyl-sn-glycero-3-phospho-(1'-sn-glycerol) + CoA (RHEA:33203)

Enzymes curated in Swiss-Prot (2 proteins, 2 organisms):
- Homo sapiens (Human): LPGAT1, Acyl-CoA:lysophosphatidylglycerol acyltransferase 1 (Q92604; physiological direction left-to-right; experimental; PMID:15485873)
- Mus musculus (Mouse): Lpgat1, Acyl-CoA:lysophosphatidylglycerol acyltransferase 1 (Q91YX5; physiological direction left-to-right; by similarity)

Literature: PMID:15485873
